iECSE_1348: Biomass and maintenance functions
Organism: Escherichia coli SE11
4 reactions and 2 genes.

- 0.000223 10-Formyltetrahydrofolate [cytosol] + 0.000223 2-Demethylmenaquinol 8 [cytosol] + 2.5e-05 [2Fe-2S] iron-sulfur cluster [cytosol] + 0.000248 [4Fe-4S] iron-sulfur cluster [cytosol] + 0.000223 5-Methyltetrahydrofolate [cytosol] + 0.000279 Acetyl-CoA [cytosol] + 0.000223 Adenosylcobalamin [cytosol] + 0.499149 L-Alanine [cytosol] + 0.000223 S-Adenosyl-L-methionine [cytosol] + 0.28742 L-Arginine [cytosol] + 0.234232 L-Asparagine [cytosol] + 0.234232 L-Aspartate [cytosol] + 54.12 ATP [cytosol] + 0.000116 Bis-molybdopterin guanine dinucleotide [cytosol] + 2e-06 Biotin [cytosol] + 0.004952 Calcium [cytosol] + 0.000223 Chorismate [cytosol] + 0.004952 Chloride [cytosol] + 0.002944 Cardiolipin (tetrahexadecanoyl, n-C16:0) [periplasm] + 0.00229 Cardiolipin (tetrahexadec-9-enoyl, n-C16:1) [periplasm] + 0.00118 Cardiolipin (tetraoctadec-11-enoyl, n-C18:1) [periplasm] + 0.000168 CoA [cytosol] + 2.4e-05 Co2+ [cytosol] + 0.008151 Core oligosaccharide lipid A [extracellular space] + 0.129799 CTP [cytosol] + 0.000674 Copper [cytosol] + 0.088988 L-Cysteine [cytosol] + 0.024805 DATP [cytosol] + 0.025612 DCTP [cytosol] + 0.025612 DGTP [cytosol] + 0.024805 DTTP [cytosol] + 0.000223 Enterochelin [cytosol] + 0.000223 FAD [cytosol] + 0.006388 Fe2+ [cytosol] + 0.007428 Iron (Fe3+) [cytosol] + 0.255712 L-Glutamine [cytosol] + 0.255712 L-Glutamate [cytosol] + 0.595297 Glycine [cytosol] + 0.154187 Glycogen [cytosol] + 0.000223 Reduced glutathione [cytosol] + 0.209121 GTP [cytosol] + 48.7529 H2O [cytosol] + 0.000223 Heme O [cytosol] + 0.092056 L-Histidine [cytosol] + 0.282306 L-Isoleucine [cytosol] + 0.18569 Potassium [cytosol] + 0.437778 L-Leucine [cytosol] + 3e-06 Lipoate (protein bound) [cytosol] + 0.333448 L-Lysine [cytosol] + 3.1e-05 Malonyl CoA [cytosol] + 0.149336 L-Methionine [cytosol] + 0.008253 Magnesium [cytosol] + 0.000223 5,10-Methylenetetrahydrofolate [cytosol] + 0.000658 Manganese [cytosol] + 7e-06 Molybdate [cytosol] + 7e-06 Molybdopterin cytosine dinucleotide [cytosol] + 7e-06 Molybdopterin guanine dinucleotide [cytosol] + 0.000223 Menaquinol 8 [cytosol] + 0.001345 Two linked disacharide tripeptide murein units (uncrosslinked, middle of chain) [periplasm] + 0.000605 Two disacharide linked murein units, tripeptide crosslinked tetrapeptide (A2pm->D-ala) (middle of chain) [periplasm] + 0.005381 Two linked disacharide tetrapeptide murein units (uncrosslinked, middle of chain) [periplasm] + 0.005448 Two disacharide linked murein units, tetrapeptide corsslinked tetrapeptide (A2pm->D-ala) (middle of chain) [periplasm] + 0.000673 Three disacharide linked murein units (tetrapeptide crosslinked tetrapeptide (A2pm->D-ala) & tetrapeptide corsslinked tetrapeptide (A2pm->D-ala)) (middle of chain) [periplasm] + 0.001787 NAD+ [cytosol] + 4.5e-05 NADH [cytosol] + 0.000112 NADP+ [cytosol] + 0.000335 NADPH [cytosol] + 0.012379 Ammonium [cytosol] + 0.000307 Nickel [cytosol] + 0.012366 Phosphatidylethanolamine (dihexadecanoyl, n-C16:0) [cytosol] + 0.031798 Phosphatidylethanolamine (dihexadecanoyl, n-C16:0) [periplasm] + 0.009618 Phosphatidylethanolamine (dihexadec-9enoyl, n-C16:1) [cytosol] + 0.024732 Phosphatidylethanolamine (dihexadec-9enoyl, n-C16:1) [periplasm] + 0.004957 Phosphatidylethanolamine (dioctadec-11-enoyl, n-C18:1) [cytosol] + 0.012747 Phosphatidylethanolamine (dioctadec-11-enoyl, n-C18:1) [periplasm] + 0.005707 Phosphatidylglycerol (dihexadecanoyl, n-C16:0) [cytosol] + 0.004892 Phosphatidylglycerol (dihexadecanoyl, n-C16:0) [periplasm] + 0.004439 Phosphatidylglycerol (dihexadec-9-enoyl, n-C16:1) [cytosol] + 0.003805 Phosphatidylglycerol (dihexadec-9-enoyl, n-C16:1) [periplasm] + 0.002288 Phosphatidylglycerol (dioctadec-11-enoyl, n-C18:1) [cytosol] + 0.001961 Phosphatidylglycerol (dioctadec-11-enoyl, n-C18:1) [periplasm] + 0.180021 L-Phenylalanine [cytosol] + 0.000223 Protoheme [cytosol] + 0.214798 L-Proline [cytosol] + 0.03327 Putrescine [cytosol] + 0.000223 Pyridoxal 5'-phosphate [cytosol] + 0.000223 Ubiquinol-8 [cytosol] + 0.000223 Riboflavin [cytosol] + 0.209684 L-Serine [cytosol] + 0.000223 Siroheme [cytosol] + 0.004126 Sulfate [cytosol] + 0.006744 Spermidine [cytosol] + 9.8e-05 Succinyl-CoA [cytosol] + 0.000223 5,6,7,8-Tetrahydrofolate [cytosol] + 0.000223 Thiamine diphosphate [cytosol] + 0.246506 L-Threonine [cytosol] + 0.055234 L-Tryptophan [cytosol] + 0.133993 L-Tyrosine [cytosol] + 5.5e-05 Undecaprenyl diphosphate [cytosol] + 0.140101 UTP [cytosol] + 0.411184 L-Valine [cytosol] + 0.000324 Zinc [cytosol] -> 53.95 ADP [cytosol] + 53.95 H+ [cytosol] + 53.9459 Phosphate [cytosol] + 0.749831 Diphosphate [cytosol]. E. coli biomass objective function (iJO1366) - WT - with 53.95 GAM estimate, no gene assigned.
- 0.000223 10-Formyltetrahydrofolate [cytosol] + 2.6e-05 [2Fe-2S] iron-sulfur cluster [cytosol] + 0.000223 2-Octaprenyl-6-hydroxyphenol [cytosol] + 0.00026 [4Fe-4S] iron-sulfur cluster [cytosol] + 0.513689 L-Alanine [cytosol] + 0.000223 S-Adenosyl-L-methionine [cytosol] + 0.295792 L-Arginine [cytosol] + 0.241055 L-Asparagine [cytosol] + 0.241055 L-Aspartate [cytosol] + 54.1248 ATP [cytosol] + 0.000122 Bis-molybdopterin guanine dinucleotide [cytosol] + 2e-06 Biotin [cytosol] + 0.005205 Calcium [cytosol] + 0.005205 Chloride [cytosol] + 0.000576 CoA [cytosol] + 2.5e-05 Co2+ [cytosol] + 0.133508 CTP [cytosol] + 0.000709 Copper [cytosol] + 0.09158 L-Cysteine [cytosol] + 0.026166 DATP [cytosol] + 0.027017 DCTP [cytosol] + 0.027017 DGTP [cytosol] + 0.026166 DTTP [cytosol] + 0.000223 FAD [cytosol] + 0.006715 Fe2+ [cytosol] + 0.007808 Iron (Fe3+) [cytosol] + 0.26316 L-Glutamine [cytosol] + 0.26316 L-Glutamate [cytosol] + 0.612638 Glycine [cytosol] + 0.215096 GTP [cytosol] + 48.6015 H2O [cytosol] + 0.094738 L-Histidine [cytosol] + 0.290529 L-Isoleucine [cytosol] + 0.195193 Potassium [cytosol] + 0.019456 KDO(2)-lipid IV(A) [extracellular space] + 0.450531 L-Leucine [cytosol] + 0.343161 L-Lysine [cytosol] + 0.153686 L-Methionine [cytosol] + 0.008675 Magnesium [cytosol] + 0.000223 5,10-Methylenetetrahydrofolate [cytosol] + 0.000691 Manganese [cytosol] + 7e-06 Molybdate [cytosol] + 0.013894 Two disacharide linked murein units, pentapeptide crosslinked tetrapeptide (A2pm->D-ala) (middle of chain) [periplasm] + 0.001831 NAD+ [cytosol] + 0.000447 NADP+ [cytosol] + 0.013013 Ammonium [cytosol] + 0.000323 Nickel [cytosol] + 0.017868 Phosphatidylethanolamine (dihexadecanoyl, n-C16:0) [cytosol] + 0.045946 Phosphatidylethanolamine (dihexadecanoyl, n-C16:0) [periplasm] + 0.054154 Phosphatidylethanolamine (dihexadec-9enoyl, n-C16:1) [cytosol] + 0.02106 Phosphatidylethanolamine (dihexadec-9enoyl, n-C16:1) [periplasm] + 0.185265 L-Phenylalanine [cytosol] + 0.000223 Protoheme [cytosol] + 0.221055 L-Proline [cytosol] + 0.000223 Pyridoxal 5'-phosphate [cytosol] + 0.000223 Riboflavin [cytosol] + 0.215792 L-Serine [cytosol] + 0.000223 Siroheme [cytosol] + 0.004338 Sulfate [cytosol] + 0.000223 5,6,7,8-Tetrahydrofolate [cytosol] + 0.000223 Thiamine diphosphate [cytosol] + 0.253687 L-Threonine [cytosol] + 0.056843 L-Tryptophan [cytosol] + 0.137896 L-Tyrosine [cytosol] + 5.5e-05 Undecaprenyl diphosphate [cytosol] + 0.144104 UTP [cytosol] + 0.423162 L-Valine [cytosol] + 0.000341 Zinc [cytosol] -> 53.95 ADP [cytosol] + 53.95 H+ [cytosol] + 53.9457 Phosphate [cytosol] + 0.773903 Diphosphate [cytosol]. E. coli biomass objective function (iJO1366) - core - with 53.95 GAM estimate, no gene assigned.
- ATP + H2O -> ADP + H+ + Phosphate in the cytosol. ATP maintenance requirement (EC 3.6.1.5, 3.6.3.34, 3.6.3.20, 3.6.3.53, 3.6.3.8, 3.6.3.32, 3.6.4.12, 3.6.3.48, 3.6.3.40, 3.6.3.9, 3.6.3.23, 3.6.3.22, 3.6.3.54, 3.6.3.1, 3.6.1.8, 3.6.3.29, 3.6.3.17, 3.6.3.50, 3.6.3.39, 3.6.3.19, 3.6.3.4, 3.6.3.35, 3.6.3.16, 3.6.4.4, 3.6.3.37, 3.6.4.8, 3.6.3.31, 3.6.3.6, 3.6.4.5, 3.6.3.52, 3.6.3.2, 3.6.3.14, 3.6.3.51, 3.6.3.25, 3.6.3.38, 3.6.3.33, 3.6.3.43, 3.6.4.10, 3.6.4.13, 3.6.3.3, 3.6.3.10, 3.6.3.24, 3.6.3.44, 3.6.3.15, 3.6.3.5, 3.6.1.3, 3.6.1.15, 3.6.4.2, 3.6.4.3, 3.6.3.42, 3.6.3.11, 3.6.3.28, 3.6.3.30, 3.6.4.1, 3.6.4.11, 3.6.3.47, 3.6.4.6, 3.6.3.36, 3.6.3.21, 3.6.3.12, 3.6.3.18, 3.6.3.26, 3.6.3.27, 3.6.3.7, 3.6.4.9, 3.6.4.7, 3.6.3.46, 3.6.3.41, 3.6.3.49), no gene assigned.
- ATP + H2O -> ADP + H+ + Phosphate in the cytosol. Nucleoside-triphosphatase (ATP) (EC 3.6.1.5, 3.6.3.34, 3.6.3.20, 3.6.3.53, 3.6.3.8, 3.6.3.32, 3.6.4.12, 3.6.3.48, 3.6.3.40, 3.6.3.9, 3.6.3.23, 3.6.3.22, 3.6.3.54, 3.6.3.1, 3.6.1.8, 3.6.3.29, 3.6.3.17, 3.6.3.50, 3.6.3.39, 3.6.3.19, 3.6.3.4, 3.6.3.35, 3.6.3.16, 3.6.4.4, 3.6.3.37, 3.6.4.8, 3.6.3.31, 3.6.3.6, 3.6.4.5, 3.6.3.52, 3.6.3.2, 3.6.3.14, 3.6.3.51, 3.6.3.25, 3.6.3.38, 3.6.3.33, 3.6.3.43, 3.6.4.10, 3.6.4.13, 3.6.3.3, 3.6.3.10, 3.6.3.24, 3.6.3.44, 3.6.3.15, 3.6.3.5, 3.6.1.3, 3.6.1.15, 3.6.4.2, 3.6.4.3, 3.6.3.42, 3.6.3.11, 3.6.3.28, 3.6.3.30, 3.6.4.1, 3.6.4.11, 3.6.3.47, 3.6.4.6, 3.6.3.36, 3.6.3.21, 3.6.3.12, 3.6.3.18, 3.6.3.26, 3.6.3.27, 3.6.3.7, 3.6.4.9, 3.6.4.7, 3.6.3.46, 3.6.3.41, 3.6.3.49), encoded by ECSE_0720 or ECSE_4461.